Protoheme biosynthesis in Wolbachia sp. subsp. Drosophila simulans (strain wRi)

Class: Porphyrin-containing compound metabolism

Sub-pathway: protoheme from protoporphyrin-IX
Step 1 of 1: Ferrochelatase, gene hemH (WRi_011580), UniProt C0R4L0, EC 4.98.1.1
  heme b + 2 H(+) = protoporphyrin IX + Fe(2+) [RHEA:22584]
  Location: Cytoplasm
  Evidence for the pathway: by sequence model
